Possible Homo sapiens genes, matched automatically to the figure's text: TBK1, CGAS, IRF3, CDK2

Caption: K-bZIP inhibits antiviral innate immune signaling and anti-proliferative signaling. Viral cytosolic dsDNA activates the cGAS/STING pathway, which recruits TBK1 to phosphorylate and activate IRF3. IRF3 transitions to the nucleus to turn on expression of antiviral type 1 IFN genes. The early lytic viral transcription factor K-bZIP prevents IRF3 promoter access to inhibit IFN-β production. K-bZIP inhibits p53 and CDK2 but activates p21 to cause G0/G1 cell cycle arrest and prevent apoptosis. K-bZIP also prevents the association of p300/CBP with Smad proteins to inhibit expression of TGF-β-responsive genes in response to TGF-β signaling.
Paper: The bZIP Proteins of Oncogenic Viruses. Madeleine L. Stolz, et al. Viruses. 2020 Jul;12(7):757. PMC7412551, F3
Pathway figure: K-bZIP inhibits antiviral innate immune signaling and anti-proliferative signaling
